Pathway figure: Schematic workflow
Paper: Brain tumor detection based on transcription regulation features identified from public cerebrospinal fluid cell-free DNA sequencing data. Sixian Xia, et al. Transl Cancer Res. 2026 Feb 02;15(2). PMC12971596, F1

Caption: The schematic workflow. Briefly, the public data sets were collected from GEO database, then the distribution feature of cfDNA derived from 3 MB and 4 HYD patients’ CSF through the whole genome were identified. The significant difference distribution genome regions of cfDNA were verified with chromatin open regions defined by ATAC-seq performed using MB patients’ tumor tissues. Then totally 397 verified genome regions were linked with gene transcription regulation, and used to classify the MB and HYD samples. The 397 genome regions were further used to predict the gene expression of MB patients and linked with the DNA methylation states of the different subtype of MB patients. Based on the differential of MB states of promoters included in these 397 genome regions, the patients with specific subtype (SHH) were identified. All datasets used in this study were also illustrated in the schematic figures. ATAC-seq, assay for transposase-accessible chromatin with high-throughput sequencing; cfDNA, cell free DNA; CSF, cerebrospinal fluid; GEO, gene expression omnibus; HYD, hydrocephalus; MB, medulloblastoma; RNA-seq, RNA sequencing; SHH, Sonic hedgehog pathway-activated MB; TSS, transcription start site; WNT, Wingless pathway-activated MB
